Isopentenyl diphosphate biosynthesis via DXP pathway in Brucella melitensis biotype 2 (strain ATCC 23457)

Class: Isoprenoid biosynthesis

Sub-pathway: isopentenyl diphosphate from 1-deoxy-D-xylulose 5-phosphate
Step 5 of 6: 4-hydroxy-3-methylbut-2-en-1-yl diphosphate synthase (flavodoxin), gene ispG (BMEA_A1828), UniProt C0RF32, EC 1.17.7.3
  (2E)-4-hydroxy-3-methylbut-2-enyl diphosphate + oxidized [flavodoxin] + H2O + 2 H(+) = 2-C-methyl-D-erythritol 2,4-cyclic diphosphate + reduced [flavodoxin] [RHEA:43604]
  Cofactors: [4Fe-4S] cluster
  Function: Converts 2C-methyl-D-erythritol 2,4-cyclodiphosphate (ME-2,4cPP) into 1-hydroxy-2-methyl-2-(E)-butenyl 4-diphosphate.
  Evidence for the pathway: by sequence model
